Organism: Bacteroidaceae
Source: RegPrecise 3
Regulator type: Transcription factor
Regulation mode: repressor
Genomes: Bacteroides thetaiotaomicron VPI-5482 (7 genes); Bacteroides ovatus ATCC 8483 (6 genes); Bacteroides vulgatus ATCC 8482 (4 genes); Bacteroides dorei DSM 17855 (12 genes); Bacteroides plebeius DSM 17135 (5 genes); Bacteroides coprophilus DSM 18228 (4 genes)
Most common sites: CATTTATATTTTTA, AACTTGTATTTTTA, CACTTGTATTTTTC, CGTTTATATTTTCA, AACTTATATTTATC, CATTTATATTTTCT

Regulated gene orthologs, most conserved first:
- susB (Alpha-glucosidase SusB (EC 3.2.1.20)): 6 of 6 genomes (BT3703, BACOVA_03519, BVU_1381, BACDOR_02285, BACPLE_02371, BACCOPRO_01925)
- susC (SusC, outer membrane protein involved in starch binding): 6 of 6 genomes (BT3702, BACOVA_03518, BVU_1380, BACDOR_02280, BACPLE_02370, BACCOPRO_01926)
- susD (SusD, outer membrane protein): 6 of 6 genomes (BT3701, BACOVA_03517, BVU_1379, BACDOR_02277, BACPLE_02369, BACCOPRO_01927)
- susA (Alpha-amylase (Neopullulanase) SusA (EC 3.2.1.135)): 6 of 6 genomes (BT3704, BACOVA_03520, BVU_1382, BACDOR_02286, BACPLE_02372, BACCOPRO_01924)
- susE (Outer membrane protein SusE): 4 of 6 genomes (BT3700, BACOVA_03516, BACDOR_02276, BACPLE_02368)
- susF (Outer membrane protein SusF): 3 of 6 genomes (BT3699, BACOVA_03515, BACDOR_02275)
- susG (Alpha-amylase SusG (EC 3.2.1.1)): 2 of 6 genomes (BT3698, BACDOR_02274)
- BACDOR_02283 (Hypothetical protein): 1 of 6 genomes (BACDOR_02283)

Regulog: SusR - Bacteroidaceae
Biological process: Starch utilization
Regulator family: [Other]
